Pathway: protein lipoylation via endogenous pathway
Organism: Hahella chejuensis (strain KCTC 2396)

Class: Protein modification

Sub-pathway: protein N(6)-(lipoyl)lysine from octanoyl-[acyl-carrier-protein]
Step 1 of 2: Octanoyltransferase, gene lipB (HCH_05837), UniProt Q2SA37, EC 2.3.1.181
  octanoyl-[ACP] + L-lysyl-[protein] = N(6)-octanoyl-L-lysyl-[protein] + holo-[ACP] + H(+) [RHEA:17665]
  Location: Cytoplasm
  Function: Catalyzes the transfer of endogenously produced octanoic acid from octanoyl-acyl-carrier-protein onto the lipoyl domains of lipoate-dependent enzymes. Lipoyl-ACP can also act as a substrate although octanoyl-ACP is likely to be the physiological substrate.
  Evidence for the pathway: by sequence model
Step 2 of 2: Lipoyl synthase, gene lipA (HCH_05836), UniProt Q2SA38, EC 2.8.1.8
  [[Fe-S] cluster scaffold protein carrying a second [4Fe-4S](2+) cluster] + N(6)-octanoyl-L-lysyl-[protein] + 2 oxidized [2Fe-2S]-[ferredoxin] + 2 S-adenosyl-L-methionine + 4 H(+) = [[Fe-S] cluster scaffold protein] + N(6)-[(R)-dihydrolipoyl]-L-lysyl-[protein] + 4 Fe(3+) + 2 hydrogen sulfide + 2 5'-deoxyadenosine + 2 L-methionine + 2 reduced [2Fe-2S]-[ferredoxin] [RHEA:16585]
  Cofactors: [4Fe-4S] cluster
  Location: Cytoplasm
  Evidence for the pathway: by sequence model
